Ligand: IP3
Type: metabolite

Targets:
1. IP3R1 [ITPR1] (activator, non-selective; human; endogenous; nM - μM range)
2. IP3R2 [ITPR2] (activator, non-selective; human; endogenous; nM - μM range)
3. IP3R3 [ITPR3] (activator, non-selective; human; endogenous; nM - μM range)